Puromycin (USAN)
KEGG drug D05653

Properties
Formula: C22H29N7O5
Exact mass: 471.2230
Mol weight: 471.51
Source: Streptomyces alboniger

Efficacy
Antibiotic, Antineoplastic, Antiprotozoal (Trypanosoma), Protein biosynthesis inhibitor

Targets
ribosome
Biosynthesis
map00998  Biosynthesis of various antibiotics

Classification
Antimicrobials > Antibacterials > Protein biosynthesis inhibitor > Other protein biosynthesis inhibitor

Comment
Aminonucleoside
Same as: C01610
Chemical structure group: DG01220

Cross-references
CAS: 53-79-2
PubChem: 47207315
ChEBI: 17939
PDB-CCD: PUY[PDBj]
LigandBox: D05653
J-GLOBAL: J2.310H
